Reaction: Selenocysteine + Reduced acceptor <-> L-Alanine + Acceptor + Selenide (SABIO-RK)
Pathways: Metabolic pathways; Selenocompound metabolism
KEGG Reaction: R03599